Recon 2: Transport, golgi apparatus
Organism: Homo sapiens
78 reactions and 12 genes.

reaction | equation | compartment | EC | gene rule | PMID
acgagbside hs intracellular transport | alpha GalNAc globoside [cytosol] <=> alpha GalNAc globoside [Golgi apparatus] | several | - | - | 15907394
blood group intracellular transport | Type IIIA glycolipid [Golgi apparatus] <=> Type IIIA glycolipid [cytosol] | several | - | - | -
blood group intracellular transport | Type IIIAb [Golgi apparatus] <=> Type IIIAb [cytosol] | several | - | - | -
N-acetyl-galactosamine intracellular transport | N-acetyl-D-galactosamine [Golgi apparatus] <=> N-acetyl-D-galactosamine [cytosol] | several | - | - | -
acgbgbside hs intracellular transport | beta GalNAc globoside [cytosol] <=> beta GalNAc globoside [Golgi apparatus] | several | - | - | 15907394
acn13acngalgbside hs intracellular transport | sialyl (1,3) sialyl (2,6) galactosylgloboside [cytosol] <=> sialyl (1,3) sialyl (2,6) galactosylgloboside [Golgi apparatus] | several | - | - | 8206147
acn23acngalgbside intracellular transport | sialyl (2,3) sialyl (2,6) galactosylgloboside [cytosol] <=> sialyl (2,3) sialyl (2,6) galactosylgloboside [Golgi apparatus] | several | - | - | 8206147
blood group intracellular transport | 3',8'-LD1 [Golgi apparatus] <=> 3',8'-LD1 [cytosol] | several | - | - | -
acnacngalgbside hs intracellular transport | disialyl galactosylgloboside [cytosol] <=> disialyl galactosylgloboside [Golgi apparatus] | several | - | - | 8206147
blood group intracellular transport | VI3NeuAc-nLc6Cer [Golgi apparatus] <=> VI3NeuAc-nLc6Cer [cytosol] | several | - | - | -
acetate transport, Golgi apparatus | acetate [cytosol] <=> acetate [Golgi apparatus] | several | - | - | 15755952
ceramide transport protein | N-acylsphingosine [cytosol] <=> N-acylsphingosine [Golgi apparatus] | several | - | CERT1 | 12803919, 14685229, 15596449, 15907394
ceramide transport protein | D-glucosyl-N-acylsphingosine [cytosol] <=> D-glucosyl-N-acylsphingosine [Golgi apparatus] | several | - | CERT1 | 12803919, 14685229, 15596449, 15907394
choline phosphate intracellular transport | choline phosphate(1-) [cytosol] <=> choline phosphate(1-) [Golgi apparatus] | several | - | - | -
choline intracellular transport | Choline [Golgi apparatus] <=> Choline [cytosol] | several | - | - | -
cholesterol efflux (ATP depedent), golgi | H2O [cytosol] + ATP [cytosol] + cholesterol [Golgi apparatus] => ADP [cytosol] + H+ [cytosol] + phosphate [cytosol] + cholesterol [cytosol] | several | - | ABCA1 | 10655069, 12600718
CMP-Sia Golgi transport via CMP antiport | CMP [Golgi apparatus] + CMP-N-acetyl-beta-neuraminate(2-) [cytosol] <=> CMP [cytosol] + CMP-N-acetyl-beta-neuraminate(2-) [Golgi apparatus] | several | - | SLC35A1 | 12759756, 9010752, 9644260
CO2 Golgi transport | CO2 [cytosol] <=> CO2 [Golgi apparatus] | several | - | - | -
CoA transport in Golgi via diffusion | CoA [cytosol] <=> CoA [Golgi apparatus] | several | - | - | -
digalsgalside hs intracellular transport | Digalactosylceramidesulfate [cytosol] <=> Digalactosylceramidesulfate [Golgi apparatus] | several | - | - | 8206147
digalside hs intracellular transport | Digalactosylceramide [cytosol] <=> Digalactosylceramide [Golgi apparatus] | several | - | - | -
F1alpha transport (from golgi to lysosome) | F1alpha [Golgi apparatus] <=> F1alpha [lysosome] | several | - | - | -
blood group intracellular transport | III3Fuc-nLc6Cer [Golgi apparatus] <=> III3Fuc-nLc6Cer [cytosol] | several | - | - | -
blood group intracellular transport | Lea glycolipid [Golgi apparatus] <=> Lea glycolipid [cytosol] | several | - | - | -
blood group intracellular transport | (Gal)2 (GalNAc)1 (Glc)1 (GlcNAc)1 (LFuc)2 (Cer)1 [Golgi apparatus] <=> (Gal)2 (GalNAc)1 (Glc)1 (GlcNAc)1 (LFuc)2 (Cer)1 [cytosol] | several | - | - | -
blood group intracellular transport | IV3-a-NeuAc,III3-a-Fuc-nLc4Cer [Golgi apparatus] <=> IV3-a-NeuAc,III3-a-Fuc-nLc4Cer [cytosol] | several | - | - | -
blood group intracellular transport | IV3-a-Neu5Ac,III4-a-Fuc-Lc4Cer [Golgi apparatus] <=> IV3-a-Neu5Ac,III4-a-Fuc-Lc4Cer [cytosol] | several | - | - | -
blood group intracellular transport | Ley glycolipid [Golgi apparatus] <=> Ley glycolipid [cytosol] | several | - | - | -
blood group intracellular transport | V3Fuc,III3Fuc-nLc6Cer [Golgi apparatus] <=> V3Fuc,III3Fuc-nLc6Cer [cytosol] | several | - | - | -
blood group intracellular transport | (Gal)4 (Glc)1 (GlcNAc)3 (LFuc)3 (Cer)1 [Golgi apparatus] <=> (Gal)4 (Glc)1 (GlcNAc)3 (LFuc)3 (Cer)1 [cytosol] | several | - | - | -
blood group intracellular transport | (Gal)3 (Glc)1 (GlcNAc)2 (LFuc)3 (Cer)1 [Golgi apparatus] <=> (Gal)3 (Glc)1 (GlcNAc)2 (LFuc)3 (Cer)1 [cytosol] | several | - | - | -
blood group intracellular transport | Leb glycolipid [Golgi apparatus] <=> Leb glycolipid [cytosol] | several | - | - | -
blood group intracellular transport | Lacto-N-fucopentaosyl III ceramide [Golgi apparatus] <=> Lacto-N-fucopentaosyl III ceramide [cytosol] | several | - | - | -
blood group intracellular transport | (Gal)3 (Glc)1 (GlcNAc)1 (LFuc)2 (Cer)1 [Golgi apparatus] <=> (Gal)3 (Glc)1 (GlcNAc)1 (LFuc)2 (Cer)1 [cytosol] | several | - | - | -
fucgalgbside hs intracellular transport | fucosyl galactosylgloboside [cytosol] <=> fucosyl galactosylgloboside [Golgi apparatus] | several | - | - | 8206147
galacglcgalgbside hs intracellular transport | Gal-GlcNAc-Gal globoside [cytosol] <=> Gal-GlcNAc-Gal globoside [Golgi apparatus] | several | - | - | 8206147
blood group intracellular transport | (Gal)3 (Glc)1 (GlcNAc)1 (LFuc)1 (Cer)1 [Golgi apparatus] <=> (Gal)3 (Glc)1 (GlcNAc)1 (LFuc)1 (Cer)1 [cytosol] | several | - | - | -
blood group intracellular transport | (Gal)4 (Glc)1 (GlcNAc)2 (LFuc)1 (Cer)1 [Golgi apparatus] <=> (Gal)4 (Glc)1 (GlcNAc)2 (LFuc)1 (Cer)1 [cytosol] | several | - | - | -
blood group intracellular transport | (Gal)6 (Glc)1 (GlcNAc)3 (LFuc)2 (Cer)1 [Golgi apparatus] <=> (Gal)6 (Glc)1 (GlcNAc)3 (LFuc)2 (Cer)1 [cytosol] | several | - | - | -
galgalgalthcrm hs intracellular transport | Gal-Gal-Gal-Gal-Gal-Glc-Cer [cytosol] <=> Gal-Gal-Gal-Gal-Gal-Glc-Cer [Golgi apparatus] | several | - | - | 8206147
galgluside hs intracellular transport | galactosyl glucosyl ceramide [cytosol] <=> galactosyl glucosyl ceramide [Golgi apparatus] | several | - | - | -
galactocerebroside intracellular transport | D-galactosyl-N-acylsphingosine [cytosol] <=> D-galactosyl-N-acylsphingosine [Golgi apparatus] | several | - | - | -
gd1b2 hs intracellular transport | GD1beta [cytosol] <=> GD1beta [Golgi apparatus] | several | - | - | 8206147
gd1c hs  intracellular transport | GD1c [cytosol] <=> GD1c [Golgi apparatus] | several | - | - | 8206147
GDP intracellular transport | GDP [cytosol] <=> GDP [Golgi apparatus] | several | - | - | -
glucose transport, Golgi apparatus | D-glucose [cytosol] <=> D-glucose [Golgi apparatus] | several | - | SLC2A1 | 15384581
gp1calpha hs intracellular transport | GP1c alpha [cytosol] <=> GP1c alpha [Golgi apparatus] | several | - | - | 8206147
gp1c hs intracellular transport | GP1c [cytosol] <=> GP1c [Golgi apparatus] | several | - | - | 8206147
gq1balpha hs intracellular transport | GQ1balpha [cytosol] <=> GQ1balpha [Golgi apparatus] | several | - | - | 8206147
gq1b hs intracellular transport | GQ1b [cytosol] <=> GQ1b [Golgi apparatus] | several | - | - | 8206147
gt1a hs intracellular transport | GT1a [cytosol] <=> GT1a [Golgi apparatus] | several | - | - | 8206147
H2O transport, Golgi apparatus | H2O [cytosol] <=> H2O [Golgi apparatus] | several | - | - | -
proton diffusion (Golgi) | H+ [Golgi apparatus] <=> H+ [cytosol] | several | - | - | -
potassium transport  via proton antiport | H+ [Golgi apparatus] + potassium [cytosol] <=> H+ [cytosol] + potassium [Golgi apparatus] | several | - | (SLC9A7) or (SLC9A8) | 11279194, 15522866
mannose efflux from Golgi apparatus | D-Mannose [Golgi apparatus] => D-Mannose [cytosol] | several | - | - | -
sodium proton antiporter (H:NA is 1:1) | Sodium [cytosol] + H+ [Golgi apparatus] <=> H+ [cytosol] + Sodium [Golgi apparatus] | several | - | (SLC9A7) or (SLC9A8) | 11279194, 15522866
oagd3 hs intracellular transport | 9-O-Acetylated GD3 [cytosol] <=> 9-O-Acetylated GD3 [Golgi apparatus] | several | - | - | 8206147
oagt3 hs intracellular transport | 9-O-Acetylated GT3 [cytosol] <=> 9-O-Acetylated GT3 [Golgi apparatus] | several | - | - | 8206147
phosphatidate scramblase | phosphatidate(2-) [cytosol] <=> phosphatidate(2-) [Golgi apparatus] | several | - | - | 10856717
3'-Phosphoadenylyl sufate Golgi transport | (2R,3S,4R,5R)-5-(6-amino-9H-purin-9-yl)-4-hydroxy-2-({[(sulfonatooxy)phosphinato]oxy}methyl)oxolan-3-yl phosphate [cytosol] <=> (2R,3S,4R,5R)-5-(6-amino-9H-purin-9-yl)-4-hydroxy-2-({[(sulfonatooxy)phosphinato]oxy}methyl)oxolan-3-yl phosphate [Golgi apparatus] | several | - | SLC35B2 | 12716889
adenosine 3',5'-bisphosphate Golgi transport | adenosine 3',5'-bismonophosphate(4-) [Golgi apparatus] => adenosine 3',5'-bismonophosphate(4-) [cytosol] | several | - | - | -
phosphatidylcholine scramblase | Phosphatidylcholine [cytosol] <=> Phosphatidylcholine [Golgi apparatus] | several | - | - | 10856717
phosphatidylethanolamine scramblase | phosphatidylethanolamine [cytosol] <=> phosphatidylethanolamine [Golgi apparatus] | several | - | - | 10856717
phosphate transport, Golgi apparatus | phosphate [Golgi apparatus] => phosphate [cytosol] | several | - | - | -
phosphatidylserine scramblase | phosphatidylserine [cytosol] <=> phosphatidylserine [Golgi apparatus] | several | - | - | 10856717
Ser/Thr transport (from golgi to lysosome) | protein-linked serine or threonine residue (O-glycosylation site) [Golgi apparatus] <=> protein-linked serine or threonine residue (O-glycosylation site) [lysosome] | several | - | - | 10811962, 11161786
sgalside hs intracellular transport | sulfatide galactocerebroside [cytosol] <=> sulfatide galactocerebroside [Golgi apparatus] | several | - | - | -
sphingomyelin intracellular transport | sphingomyelin betaine [cytosol] <=> sphingomyelin betaine [Golgi apparatus] | several | - | - | 15907394
UDPgalactose transport (Golgi) | UDP-D-galactose(2-) [cytosol] => UDP-D-galactose(2-) [Golgi apparatus] | several | 5.1.3.2 | - | 11117433
UDP-Gal Golgi transport via CMP antiport | UDP-D-galactose(2-) [cytosol] + UMP [Golgi apparatus] <=> UDP-D-galactose(2-) [Golgi apparatus] + UMP [cytosol] | several | - | SLC35A2 | 11784306, 8889805, 9010752, 9399569, 9562625
UDPGlcA Golgi transport via UMP antiport | UDP-D-glucuronate [Golgi apparatus] + UMP [cytosol] <=> UDP-D-glucuronate [cytosol] + UMP [Golgi apparatus] | several | - | - | -
UDP-Glc Golgi transport via CMP antiport | UDPglucose [cytosol] + UMP [Golgi apparatus] <=> UMP [cytosol] + UDPglucose [Golgi apparatus] | several | - | (SLC35A3) or (SLC35B4) or (SLC35D2) | 10393322, 15082721, 15607426, 15911612, 1730575, 3093474
UDP-Xyl Golgi transport via CMP antiport | UMP [Golgi apparatus] + UDP-alpha-D-xylose(2-) [cytosol] <=> UMP [cytosol] + UDP-alpha-D-xylose(2-) [Golgi apparatus] | several | - | SLC35B4 | 15911612, 1730575, 3093474
UDP-GalNAc Golgi transport via CMP antiport | UMP [Golgi apparatus] + UDP-N-acetyl-D-galactosamine(2-) [cytosol] <=> UDP-N-acetyl-D-galactosamine(2-) [Golgi apparatus] + UMP [cytosol] | several | - | SLC35A2 | 11784306, 8889805, 9010752, 9399569, 9562625
UDP-GlcNAc Golgi transport via CMP antiport | UDP-N-acetyl-alpha-D-glucosamine(2-) [cytosol] + UMP [Golgi apparatus] <=> UDP-N-acetyl-alpha-D-glucosamine(2-) [Golgi apparatus] + UMP [cytosol] | several | - | SLC35D2 | 15082721, 15607426
Xyl-L-Ser (protein) transport from endoplasmic reticulum to Golgi apparatus | Xyl-L-Ser (protein) [endoplasmic reticulum] => Xyl-L-Ser (protein) [Golgi apparatus] | several | - | - | 8496172
GDPFuc Golgi transport via CMP antiport | GDP-L-fucose(2-) [cytosol] + GMP [Golgi apparatus] <=> GDP-L-fucose(2-) [Golgi apparatus] + GMP [cytosol] | several | - | SLC35C1 | 11326279, 11326280
GMP transport (Golgi) | GMP [cytosol] <=> GMP [Golgi apparatus] | several | 6.3.5.2 | - | 7706277

Genes: CERT1, ABCA1, SLC35A1, SLC35C1, SLC2A1, SLC9A7, SLC9A8, SLC35B2, SLC35A2, SLC35A3, SLC35B4, SLC35D2